Thiamine-triphosphatase (THTPA, UniProt Q9BU02)

Organism: Homo sapiens
EC: 3.6.1.28

Reactions catalysed
Thiamine triphosphate + Water => Thiamine pyrophosphate + Phosphate

Function
Hydrolase highly specific for thiamine triphosphate (ThTP).